Reaction: ATP + (2R,3R,4R,5R)-2-(6-aminopurin-9-yl)-5-(arsonoethyl)oxolane-3,4-diol <-> ADP + (2R,3R,4R,5R)-2-(6-aminopurin-9-yl)-5-(phosphoarsonoethyl)oxolane-3,4-diol (SABIO-RK)

Oryctolagus cuniculus: adenylate kinase (EC 2.7.4.3).
  - ATP + (2R,3R,4R,5R)-2-(6-aminopurin-9-yl)-5-(arsonoethyl)oxolane-3,4-diol => ADP + (2R,3R,4R,5R)-2-(6-aminopurin-9-yl)-5-(phosphoarsonoethyl)oxolane-3,4-diol; pH 8.5, 22 °C; concentration((2R,3R,4R,5R)-2-(6-aminopurin-9-yl)-5-(arsonoethyl)oxolane-3,4-diol) 0.002 to 0.025 M, concentration(unknown compound) 0.00054 to 0.002 mg/ml, kcat 1 s^-1, kcat/Km((2R,3R,4R,5R)-2-(6-aminopurin-9-yl)-5-(arsonoethyl)oxolane-3,4-diol) 100 M^-1 s^-1, Km((2R,3R,4R,5R)-2-(6-aminopurin-9-yl)-5-(arsonoethyl)oxolane-3,4-diol) 0.01 M, concentration(ATP) 0.001 M